MIR20A (microRNA 20a)
Signalling relations curated in SPIKE. Organism: Homo sapiens.

- Member of: mir-17 (family)
- Upstream: E2F3 activates (+) MIR20A by transcription regulation [Sylvestre 2007, PMID 17135249]
- Upstream: E2F2 activates (+) MIR20A by transcription regulation [Sylvestre 2007, PMID 17135249]
- Upstream: E2F1 activates (+) MIR20A by transcription regulation [Sylvestre 2007, PMID 17135249]
- Upstream: E2F1-3 activates (+) MIR20A by transcription regulation [Sylvestre 2007, PMID 17135249]
- Downstream: MIR20A inhibits (-) BCL2L11. Western blot [Doebele 2010, PMID 20299512]
- Downstream: MIR20A inhibits (-) MAP3K12. Luciferase activity assay [Beveridge 2009, PMID 19666108]
- Downstream: MIR20A inhibits (-) MEF2D. Luciferase activity assay [Beveridge 2009, PMID 19666108]
- Downstream: MIR20A inhibits (-) JAK1. RT-PCR [Doebele 2010, PMID 20299512]
- Downstream: MIR20A inhibits (-) BCL2. Luciferase activity assay [Beveridge 2009, PMID 19666108]
- Downstream: MIR20A inhibits (-) CCND1. Luciferase activity assay [Yu 2008, PMID 18695042] [Deshpande 2009, PMID 19823025]
- Downstream: MIR20A inhibits (-) CDKN1A by mrna stability [Wan 2011, PMID 21741842] [Braun 2008, PMID 19074875]
- Downstream: MIR20A inhibits (-) E2F2 by mrna stability [Sylvestre 2007, PMID 17135249]
- Downstream: MIR20A inhibits (-) E2F3 by mrna stability [Sylvestre 2007, PMID 17135249]
- Downstream: MIR20A inhibits (-) CXCL8. ELISA [Yu 2010, PMID 20406904]
- Downstream: MIR20A inhibits (-) BMPR2. Luciferase activity assay [Brock 2009, PMID 19390056]
- Downstream: MIR20A inhibits (-) E2F1 by transcription regulation [Sylvestre 2007, PMID 17135249] [O'Donnell 2005, PMID 15944709]
- Downstream: MIR20A inhibits (-) E2F1-3 by mrna stability [Sylvestre 2007, PMID 17135249]
- Downstream: MIR20A inhibits (-) RUNX1 [Fontana 2007, PMID 17589498]